An enzyme

Reaction
stipitatonate = stipitatate + CO2

Reactions in KEGG
Stipitatonate + H2O <=> Stipitatate + CO2 (R03739)

Substrates
stipitatonate

Products
stipitatate; CO2

This enzyme is stipitatonate decarboxylase.
EC 4.1.1.60
Class: Lyases > Carbon-carbon lyases > Carboxy-lyases
Systematic name: stipitatonate carboxy-lyase (ring-opening, stipitatate-forming)
Also called: stipitatonate carboxy-lyase (decyclizing); stipitatonate carboxy-lyase (decyclizing, stipitatate-forming)

History
EC 4.1.1.60 created 1972

References
BENTLEY R and THIESSEN CP. BIOSYNTHESIS OF TROPOLONES IN PENICILLIUM STIPITATUM. V. PREPARATION AND PROPERTIES OF STIPITATONIC ACID DECARBOXYLASE. J Biol Chem 238:3811-6 (1963) PMID:14109225
